(+)-bornane-2,5-dione,FMNH2:oxygen oxidoreductase (1,2-lactonizing)
KEGG reaction R04102

[Equation]
(+)-Bornane-2,5-dione + Reduced FMN + Oxygen <=> 5-Oxo-1,2-campholide + FMN + H2O

[Compounds]
* H2O (C00001, H2O)
* Oxygen (C00007, O2)
* FMN (C00061, C17H21N4O9P)
* Reduced FMN (C01847, C17H23N4O9P)
* 5-Oxo-1,2-campholide (C02952, C10H14O3)
* (+)-Bornane-2,5-dione (C03037, C10H14O2)

[Substrate-product pairs]
* 5-Oxo-1,2-campholide / (+)-Bornane-2,5-dione (RC01079)

[Pathways]
* Pinene, camphor and geraniol degradation (map00907)
* Microbial metabolism in diverse environments (map01120)

[Enzymes]
* 2,5-diketocamphane 1,2-monooxygenase (EC 1.14.14.108)

[Orthologs]
* 2,5-diketocamphane 1,2-monooxygenase (camP, K21731)

[Cross-references]
* RHEA: 34418
